Protoheme biosynthesis in Nocardia farcinica (strain IFM 10152)

Class: Porphyrin-containing compound metabolism

Member: Coproporphyrin III ferrochelatase, gene cpfC (NFA_34750), UniProt Q5YU18, EC 4.99.1.9
  coproporphyrin III + Fe(2+) => Fe-coproporphyrin III + 2 H(+) [RHEA:49572]
  Location: Cytoplasm
  Function: Involved in coproporphyrin-dependent heme b biosynthesis. Catalyzes the insertion of ferrous iron into coproporphyrin III to form Fe-coproporphyrin III.
  Evidence for the pathway: by sequence model
